Regulation of localization of FOXO transcription factors

Organism: Homo sapiens
Source: Reactome R-HSA-9614399

Localization of FOXO transcription factors FOXO1, FOXO3 and FOXO4 is regulated by AKT-mediated phosphorylation. In the absence of PI3K/AKT signaling, FOXO1, FOXO3 and FOXO4 localize to the nucleus. AKT-mediated phosphorylation induces a conformational change that exposes a nuclear export signal (NES) and promotes translocation of FOXO1, FOXO3 and FOXO4 to the cytosol (Rena et al. 1999, Brunet et al. 1999, Kops et al. 1999). AKT-phosphorylated FOXO1, FOXO3 and FOXO4 bind to 14-3-3 proteins, which contributes to their retention in the cytosol (Rena et al. 2001, Brunet et al. 1999, Arimoto Ishida et al. 2004, Obsilova et al. 2005, Boura et al. 2007, Silhan et al. 2009). FOXO6 lacks the NES sequence and is exclusively nuclear, but phosphorylation in response to PI3K/AKT signaling affects the transcriptional activity of FOXO6 (Jacobs et al. 2003, van der Heide et al. 2005).
References, PMID: 19416966, 14701673, 10358075, 16114898, 15987244, 11237865, 12857750, 10217147, 17244620, 10102273

Parent pathway: FOXO-mediated transcription

Steps in order:

Step 1. AKT phosphorylates FOXO transcription factors
Inputs: FOXO1,FOXO3,FOXO4,(FOXO6) + 3 ATP
Outputs: 3 ADP + p-T24,S256,S319-FOXO1,p-T32,S253,S315-FOXO3,p-T32,S197,S262-FOXO4,(p-T26,S184-FOXO6)
Location: nucleoplasm
Catalysed by: Active AKT, protein serine/threonine kinase activity (EC 2.7.11.-)
AKT-mediated phosphorylation of Forkhead box (FOX) transcription factors of the FOXO family, FOXO1 (FKHR), FOXO3 (FoxO3a, also known as FKHRL1) and FOXO4 (AFX) contributes to PI3K/AKT signaling-stimulated cell survival and growth. Activated AKT1 phosphorylates FOXO1 on threonine residue T24 and serine residues S256 and S319 (Rena et al. 1999), FOXO3 on threonine residue T32 and serine residues S253 and S315 (Brunet et al. 1999), and FOXO4 on threonine residue T32 and serine residues S197 and S262 (Kops et al. 1999).
Based on studies with recombinant mouse Foxo6 expressed in the human embryonic kidney cell line HEK293, FOXO6 has two conserved AKT phosphorylation sites: T26 and S184. Mouse Foxo6 has a third predicted Akt phosphorylation site at the C-terminus, T338, which is not present in other Foxo family members and is not conserved in human FOXO6. T26 and S184 are phosphorylated in response to growth factors known to activate PI3K/AKT signaling, but AKT has not been explicitly identified as the responsible kinase. In contrast to other FOXO family members, FOXO6 remains predominantly nuclear irrespective of growth factor-induced signaling, and only a small portion of phosphorylated FOXO6 may shuttle to the cytosol. Phosphorylation of FOXO6 on putative AKT sites, however, may inhibit binding of FOXO6 to target DNA sites (Jacobs et al. 2003, van der Heide et al. 2005).
Protein phosphatase DUSP6 (MKP3) may act to dephosphorylate FOXO1 after AKT-mediated phosphorylation (Rodrigues et al. 2017).
Where:
  FOXO1,FOXO3,FOXO4,(FOXO6) = any of FOXO1, FOXO3, FOXO4, FOXO6
  p-T24,S256,S319-FOXO1,p-T32,S253,S315-FOXO3,p-T32,S197,S262-FOXO4,(p-T26,S184-FOXO6) = any of p-T24,S256,S319-FOXO1, p-T32,S253,S315-FOXO3, p-T32,S197,S262-FOXO4, p-T26,S184-FOXO6
  p-T24,S256,S319-FOXO1: with O-phospho-L-threonine at 24, O-phospho-L-serine at 256, O-phospho-L-serine at 319
  p-T32,S253,S315-FOXO3: with O-phospho-L-serine at 253, O-phospho-L-serine at 315, O-phospho-L-threonine at 32
  p-T32,S197,S262-FOXO4: with O-phospho-L-serine at 197, O-phospho-L-serine at 262, O-phospho-L-threonine at 32
  p-T26,S184-FOXO6: with O-phospho-L-threonine at 26, O-phospho-L-serine at 184
  Active AKT = any of p-T308,S473-AKT1, p-T309,S474-AKT2, p-T305,S472-AKT3
  p-T308,S473-AKT1: with O-phospho-L-threonine at 308, O-phospho-L-serine at 473
  p-T309,S474-AKT2: with O-phospho-L-threonine at 309, O-phospho-L-serine at 474
  p-T305,S472-AKT3: with O-phospho-L-threonine at 305, O-phospho-L-serine at 472
References, PMID: 10358075, 28866049, 15987244, 12857750, 10102273
Follows, from another pathway: AKT translocates to the nucleus (in PI3K/AKT Signaling)
Leads to: step 2

Step 2. AKT-phosphorylated FOXO1,FOXO3,FOXO4 translocate to the cytosol
Inputs: p-T24,S256,S319-FOXO1,p-T32,S253,S315-FOXO3,p-T32,S197,S262-FOXO4 [nucleoplasm]
Outputs: p-T24,S256,S319-FOXO1,p-T32,S253,S315-FOXO3,p-T32,S197,S262-FOXO4 [cytosol]
AKT-mediated phosphorylation results in exclusion of FOXO1 (Rena et al. 2001), FOXO3 (Brunet et al. 1999) and FOXO4 (Obslova et al. 2005) from the nucleus. In the absence of PI3K/AKT signaling, FOXO1 (Rena et al. 2001), FOXO3 (Brunet et al. 1999) and FOXO4 (Matsuzaki et al. 2005) are mainly nuclear, but after activation of PI3K/AKT signaling, they become cytoplasmic. One of the conserved AKT phosphorylation sites is within the nuclear localization signal (NLS) of FOXO1, FOXO3 and FOXO4.
In contrast to other FOXO family members, FOXO6 remains predominantly nuclear irrespective of growth factor-induced signaling, and only a small portion of FOXO6 phosphorylated on putative AKT sites may shuttle to the nucleus (Jacobs et al. 2003, van der Heide et al. 2005).
Where:
  p-T24,S256,S319-FOXO1,p-T32,S253,S315-FOXO3,p-T32,S197,S262-FOXO4 = any of p-T24,S256,S319-FOXO1, p-T32,S253,S315-FOXO3, p-T32,S197,S262-FOXO4
References, PMID: 10358075, 16114898, 15987244, 16272144, 12857750, 10102273
Leads to: step 5, step 3, step 4

Step 3. 14-3-3 proteins bind AKT-phosphorylated FOXO1
Inputs: p-T24,S256,S319-FOXO1 + YWHAZ dimer,YWHAQ dimer,YWHAG dimer,YWHAB dimer
Outputs: p-T24,S256,S319-FOXO1:YWHAZ,YWHAQ,YWHAG,YWHAB
Location: cytosol
Nuclear exclusion and cytoplasmic retention of AKT-phosphorylated FOXO1 is promoted by binding of FOXO1 to 14-3-3 proteins: YWHAZ (14-3-3 zeta), YWHAQ (14-3-3 theta), YWHAB (14-3-3 beta) and YWHAG (14-3-3 gamma) (Rena et al. 2001).
Where:
  YWHAZ dimer,YWHAQ dimer,YWHAG dimer,YWHAB dimer = any of YWHAZ dimer, YWHAQ dimer, YWHAG dimer, YWHAB dimer
  YWHAZ dimer = complex of 2 YWHAZ
  YWHAQ dimer = complex of 2 YWHAQ
  YWHAG dimer = complex of 2 YWHAG
  YWHAB dimer = complex of 2 YWHAB
  p-T24,S256,S319-FOXO1:YWHAZ,YWHAQ,YWHAG,YWHAB = complex of p-T24,S256,S319-FOXO1, YWHAZ dimer,YWHAQ dimer,YWHAG dimer,YWHAB dimer
References, PMID: 11237865

Step 4. 14-3-3 proteins bind AKT-phosphorylated FOXO4
Inputs: p-T32,S197,S262-FOXO4 + YWHAZ dimer
Outputs: p-T32,S197,S262-FOXO4:YWHAZ dimer
Location: cytosol
Nuclear exclusion and cytoplasmic retention of AKT-phosphorylated FOXO4 is promoted by binding of FOXO4 to 14-3-3 zeta (YWHAZ) (Obsilova et al. 2005, Boura et al. 2007, Silhan et al. 2009).
Where:
  p-T32,S197,S262-FOXO4:YWHAZ dimer = complex of p-T32,S197,S262-FOXO4, YWHAZ dimer
References, PMID: 19416966, 16114898, 17244620

Step 5. 14-3-3 proteins bind AKT-phosphorylated FOXO3
Inputs: p-T32,S253,S315-FOXO3 + YWHAZ dimer,YWHAQ dimer,SFN dimer
Outputs: p-T32,S253,S315-FOXO3:YWHAZ,YWHAQ,SFN
Location: cytosol
Nuclear exclusion and cytoplasmic retention of AKT-phosphorylated FOXO3 is promoted by binding of FOXO3 to 14-3-3 proteins: YWHAZ (14-3-3 zeta), YWHAQ (14-3-3 theta), and SFN (14-3-3 sigma) (Brunet et al. 1999, Arimoto-Ishida et al. 2004).
Where:
  YWHAZ dimer,YWHAQ dimer,SFN dimer = any of SFN dimer, YWHAQ dimer, YWHAZ dimer
  SFN dimer = complex of 2 SFN
  p-T32,S253,S315-FOXO3:YWHAZ,YWHAQ,SFN = complex of p-T32,S253,S315-FOXO3, YWHAZ dimer,YWHAQ dimer,SFN dimer
References, PMID: 14701673, 10102273

Participating genes (12): AKT1, AKT2, AKT3, FOXO1, FOXO3, FOXO4, FOXO6, SFN, YWHAB, YWHAG, YWHAQ, YWHAZ